Organism: Homo sapiens
Source: CORUM
Purification: electrophoretic mobility supershift assay
Reference: PMID 9732876

Subunits (4):
- FOS (Fos proto-oncogene, AP-1 transcription factor subunit): Protein c-Fos
- JUN (Jun proto-oncogene, AP-1 transcription factor subunit): Transcription factor Jun
- SMAD3 (SMAD family member 3): Mothers against decapentaplegic homolog 3
- SMAD4 (SMAD family member 4): Mothers against decapentaplegic homolog 4

Complex: SMAD3-SMAD4-cJun-cFos complex
Functions: DNA binding; nucleus; transforming growth factor beta receptor signaling pathway; positive regulation of DNA-templated transcription
